# C8x-C8y:*-O2x:C8x+C8x-C8x+C8y; C8x-C8y:*-O2x:C8x+C8x-C8x+C8y; C8y-C8y:*-*:C8x+C8y+O1a-C8x+C8y+O5x; C8y-C8y:*-*:C8x+C8y+O1a-C8x+C8y+O5x
KEGG reaction class RC02318 (atom-type changes at the reaction centre, the different atoms and the matched atoms)

[Substrate-product pairs]
* Catechol / Dibenzo[1,4]dioxin-2,3-dione

[Reactions]
* 4 Catechol + 3 Oxygen <=> 6 H2O + 2 Dibenzo[1,4]dioxin-2,3-dione (R00080)
